Arhgap42 (MGI:MGI:1918794)
GO-CAM causal activity model. Organism: Mus musculus.

Annotated activities:
- Arhgap42 has GTPase activator activity; input Rhoa; occurs in vascular associated smooth muscle cell [PMID 24335996]
- Arhgap42 acts causally upstream of or within negative regulation of systemic arterial blood pressure (occurs in vascular associated smooth muscle cell) [PMID 24335996]
- Arhgap42 acts causally upstream of or within negative regulation of Rho protein signal transduction [PMID 24335996]
- Arhgap42 acts causally upstream of or within negative regulation of vascular associated smooth muscle contraction [PMID 24335996]